Ortholog: RNA 3'-terminal phosphate cyclase (GTP)
KEGG ortholog K18105
Symbol: rtcA
EC: 6.5.1.5

## Functional classification
KEGG Orthology (KO) > Not Included in Pathway or Brite > Unclassified: metabolism > Enzymes with EC numbers
Enzymes > 6. Ligases > 6.5  Forming phosphoric-ester bonds > 6.5.1  Ligases that form phosphoric-ester bonds (only sub-subclass identified to date) > 6.5.1.5  RNA 3'-terminal-phosphate cyclase (GTP)

## Cross-references
COG: COG0430

## References
Sato A et al. GTP-dependent RNA 3'-terminal phosphate cyclase from the hyperthermophilic archaeon Pyrococcus furiosus. Genes Cells 16:1190-9 (2011) PMID:22074260
